CSP
KEGG compound C21222
Also called: Competence-stimulating peptide

[Properties]
  Sequence: Ser Gly Ser Leu Ser Thr Phe Phe Arg Leu Phe Asn Arg Ser Phe Thr Gln Ala Leu Gly Lys
  Type: Peptide
  Organism: Streptococcus mutans [SMU:SMU_1915]

[Pathways]
  Quorum sensing (map02024)

[Cross-references]
  PubChem: 316933503
